Relations of Homo sapiens GSKIP in Comparative Toxicogenomics Database, through Pathway Commons
Gene-to-gene relations here were derived automatically, often by joining two papers through a shared chemical. They need not mean that one gene acts on the other.

GSKIP has its state changed by AQP7 [PMID 11972053, 32406909]; AQP9 [PMID 11972053, 19341753, 32406909]; AS3MT [PMID 28537708, 32406909]; CTSL [PMID 23968587, 32406909]; GSTO1 [PMID 16930657, 32406909]; PNP [PMID 12928150, 19248796, 32406909]; SLCO1B1 [PMID 16479312, 32406909].
GSKIP is affected by Lactic Acid [PMID 30851411]; arsenite(3-) [PMID 32406909]; atrazine [PMID 22378314]; bisphenol A [PMID 31601247]; clothianidin [PMID 29044138]; copper(II) sulfate [PMID 19549813]; dicrotophos [PMID 28302478]; disodium selenite [PMID 18175754]; ozone [PMID 35430440]; paracetamol [PMID 22230336]; quercetin [PMID 30152185]; silicon dioxide [PMID 25895662]; trichostatin A [PMID 28542535]; urethane [PMID 28818685].
GSKIP is in a complex with G3BP1.